microRNA: hsa-miR-557
Species: Mus musculus
Database: miRTarBase
Content: experimentally tested microRNA to target interactions; genes are those of the organism named

Weak evidence from HITS-CLIP聽, PMID 24038734 (1):
P2ry1
